Organisms with evidence: Homo sapiens, Musca domestica, Rattus, Rattus norvegicus, Schizosaccharomyces pombe
Source: MetaCyc

Reactions in order:
1. glycine + γ-L-glutamyl-L-cysteine + ATP => glutathione + ADP + phosphate + H+ (EC 6.3.2.3)
   enzyme: glutathione synthetase [Schizosaccharomyces pombe], encoded by gsa1 (SPAC3F10.04); activated by K+ (allosteric), Mg2+ (allosteric)
   enzyme: glutathione synthetase [Escherichia coli], encoded by gshB (b2947); cofactors: Mg2+; inhibited by adenosine tetraphosphopyridoxal, glutathione disulfide, 5,5'-dithio-bis-2-nitrobenzoate, p-chloromercuribenzoate, methotrexate; located in cytosol
   enzyme: glutathione synthetase [Synechocystis sp. PCC 6803], encoded by gshB (slr1238)
   enzyme: glutathione synthetase, gene not recorded (protein GSH2 subunit); inhibited by phosphate (noncompetitive), glutathione (noncompetitive), ADP (noncompetitive)
   enzyme: glutathione synthetase [Homo sapiens], encoded by GSS (P48637); located in extracellular space, cytosol
   enzyme: glutathione synthetase [Arabidopsis thaliana], encoded by GSH2
   follows step 4, 3
2. glutathione + a proteinogenic amino acid => an α-(γ-L-glutamyl)-L-amino acid + L-cysteinylglycine (EC 2.3.2.2)
   enzyme: γ-glutamyl transpeptidase, gene not recorded (protein γ-glutamyl transpeptidase large subunit + γ-glutamyl transpeptidase small subunit)
   enzyme: γ-glutamyl transpeptidase, gene not recorded; inhibited by glutathione, glutathione disulfide
   enzyme: glutathione γ-glutamyltransferase, gene not recorded (protein γ-glutamyltransferase 5 small subunit + γ-glutamyltransferase 5 large subunit)
   enzyme: gamma-glutamyl transpeptidase [Bacillus subtilis], encoded by ggt
   enzyme: gamma-glutamyl transpeptidase [Homo sapiens], encoded by GGT5
   enzyme: gamma-glutamyl transpeptidase [Homo sapiens], encoded by GGT1 (P19440); located in membrane
3. L-cysteinylglycine + H2O => L-cysteine + glycine (EC 3.4.13.18)
   enzyme: cysteinylglycine dipeptidase [Escherichia coli], encoded by pepN (b0932); located in cytosol, inner membrane (sensu Gram-negative Bacteria)
   enzyme: cysteinylglycine dipeptidase [Escherichia coli], encoded by pepA (b4260), pepD (b0237); located in cytosol
   enzyme: Cys-Gly metallodipeptidase [Saccharomyces cerevisiae], encoded by DUG1 (YFR044C); cofactors: Zn2+, Mn2+
   enzyme: cysteinylglycine dipeptidase [Rattus norvegicus], encoded by Anpep (P15684); activated by Zn2+ (allosteric); inhibited by bestatin
   enzyme: cysteinylglycine dipeptidase [Escherichia coli], encoded by pepB (b2523); activated by Ni2+, Mn2+; inhibited by EDTA; located in cytosol
   enzyme: cysteinylglycine dipeptidase [Rattus norvegicus], encoded by LAP3 (Q68FS4)
4. L-glutamate + L-cysteine + ATP => γ-L-glutamyl-L-cysteine + ADP + phosphate + H+ (EC 6.3.2.2)
   enzyme: glutamate--L-cysteine ligase [Synechocystis sp. PCC 6803], encoded by gshA (P74515); inhibited by buthionine sulfoximine
   enzyme: glutamate--cysteine ligase [Homo sapiens], encoded by GCLC (P48506) + GCLM (P48507); inhibited by buthionine sulfoximine, glutathione, cystamine; located in cytoplasm, cytosol
   enzyme: gamma-glutamylcysteine synthetase [Lotus japonicus], encoded by ECS (Q6XXZ2)
   enzyme: glutamate--cysteine ligase [Rattus norvegicus], encoded by Gclc (P19468) + Gclm (P48508); inhibited by glutathione
   enzyme: glutamate—cysteine ligase [Mycobacterium smegmatis], encoded by egtA (MSMEG_6250); inhibited by buthionine sulfoximine
   enzyme: glutamate—cysteine ligase [Escherichia coli], encoded by gshA (b2688); cofactors: Mg2+; inhibited by glutathione, buthionine sulfoximine (irreversible); located in cytosol
   enzyme: glutamate-cysteine ligase [Arabidopsis thaliana], encoded by GSH1 (At4g23100); activated by cystamine; inhibited by buthionine sulfoximine, glutathione (noncompetitive); located in chloroplast, chloroplast stroma
5. an α-(γ-L-glutamyl)-L-amino acid => an L-amino acid + 5-oxo-L-proline (EC 4.3.2.9)
   enzyme: γ-glutamyl cyclotransferase, gene not recorded
   enzyme: γ-glutamyl cyclotransferase [Rattus norvegicus], encoded by Ggact (Q4KM86)
   follows step 2
6. 5-oxo-L-proline + 2 H2O + ATP => H+ + L-glutamate + phosphate + ADP (EC 3.5.2.9)
   enzyme: 5-oxoprolinase [Escherichia coli], encoded by pxpC (b0712) + pxpB (b0711) + pxpA (b0713); located in cytosol
   enzyme: 5-oxo-L-prolinase [Rattus norvegicus], encoded by Oplah (P97608); activated by K+ (allosteric), Mg2+ (allosteric)
   enzyme: 5-oxoprolinase [Homo sapiens], encoded by OPLAH (O14841)

Genes (28): gsa1, gshB, GSS, GSH2, ggt, GGT5, GGT1, pepN, pepA, DUG1, pepD, Anpep, pepB, LAP3, gshA, GCLC, GCLM, ECS, Gclc, Gclm, egtA, GSH1, Ggact, pxpC, pxpB, pxpA, Oplah, OPLAH

Pathway name: γ-glutamyl cycle

Identifier: PWY-4041
Synonyms: γ-glutamyl cycle; glutathione metabolism
Pathway class: Reductant Biosynthesis
Sub-pathways: glutathione biosynthesis
Expected taxonomic range: Metazoa; Fungi
Key reactions: gamma-glutamyl cyclotransferase
References: PMID 8145281, 9027, 3053703, 12606554, 11544348, 1970635, 11399772, 9755286

Summary:
General Background

Thiols play several major roles in the cell; they help maintain the redox balance, keeping a reduced environment (see the pathway glutathione redox reactions II), they fight reactive oxygen and nitrogen species, and they are involved in the detoxification of many other toxins and stress-inducing factors.

In most organisms the major thiol is the tripeptide glutathione (γ-Glu-Cys-Gly, known as GSH). The intracellular concentration of GSH ranges from 0.5-10 mM. Most of the non-protein cysteine is stored in the form of GSH, since free L-cysteine auto-oxidizes rapidly to L-cystine, producing potentially toxic oxygen radicals [PMID 11544348].

In the process of reducing other molecules (such as peroxides) two molecules of GSH are condensed into a single molecule of the oxidized form glutathione disulfide (see glutathione redox reactions II). In eukaryotes this reaction is catalyzed by the enzyme glutathione peroxidase (for example, see glutathione peroxidase 1). Recently, glutathione-dependent peroxidases have been discovered in several prokaryotes as well [PMID 11399772, 12606554]. The disulfide is reduced back to GSH by the action of glutathione reductase. Most of the glutathione pool is kept in the reduced form. In Escherichia coli, the ratio of reduced to oxidized glutathione is 200:1 [PMID 11544348].

GSH is active against toxins by a process that involves multiple enzyme, and in the case of eukaryotes, occurs across multiple organs. Toxins are conjugated to GSH by a dedicated enzyme, resulting in a cysteine-toxin conjugate (this occurs in the liver in eukaryotes). The conjugate is acetylated (in the kidney), and cleaved, resulting in a part of the glutatione molecule and a mercapturate form of the toxin, which is excreted out of the cell (see glutathione-mediated detoxification I) [PMID 8145281].

In addition, low molecular weight thiols have been found to be involved in a few other cellular process, including DNA synthesis [PMID 1970635] and formaldehyde reduction (see formaldehyde oxidation II (glutathione-dependent) [Patel98].

While GSH is the major thiol in eukaryotic organisms, Gram negative bacteria and the majority of Gram positive bacteria, it is not universal. In some organisms other thiols have taken its role, including coenzyme M, trypanothione, ergothioneine, mycothiol and the ovothiols.

About This Pathway

In mammals, the intracellular synthesis of glutathione and its utilization are linked by the γ-glutamyl cycle, which is composed of six enzyme-catalyzed reactions. The first two reactions are responsible for GSH biosynthesis - in the first step, which is catalyzed by glutamate--cysteine ligase, an amide linkage is formed between L-cysteine and L-glutamate. glutathione synthetase then catalyzes the reaction between glycine and the cysteine carboxyl of the γ-L-glutamyl-L-cysteine dipeptide to form GSH.

The second part of the pathway consists of glutathione degradation, and occurs outside of the cell. The enzymes that catalyze its breakdown are γ-glutamyltransferase 1 and different dipeptidases, which are membrane-bound proteins located predominantly on the apical surface of epithelial tissues in mammals. γ-glutamyltransferase 1 is the only enzyme that can remove the γ-glutamyl moiety from GSH under physiological conditions, while the dipeptidases (EC 3.4.11.2) remove the glycyl moiety. The breakdown products (glutamate, glycine, and cysteine) can be reabsorbed into the cell and used for additional GSH synthesis (by EC 6.3.22 and EC 6.3.2.3) [PMID 9027, 9755286].
